Fas/Fasl signaling pathway by active ingredients in goji berries
The Medicinal Species of the Lycium Genus (Goji Berries) in East Asia: A Review of Its Effect on Cell Signal Transduction Pathways. Chenyu Jiang, et al. Plants (Basel). 2024 Jun;13(11). PMC11174690, F3

Regulation of Fas/Fasl signaling pathway by active ingredients in goji berries. DISC: death-inducing signaling complex

Candidate Homo sapiens genes, from OCR of the figure and alias matching: LBP, FAS, FADD, CASP3
